Automatic matches of the figure's words to Homo sapiens gene names (unchecked): IMPACT, TH, STAR, SAMD9L

Caption: (A) Pathway analysis of metabolites significantly associated with cytarabine AUC. (B) The lone significantly associated metabolic pathway was purine metabolism. Guanine, ADP and guanosine are highlighted by red arrows in the KEGG purine metabolism pathway.
Paper: Cellular Metabolomics Profiles Associated With Drug Chemosensitivity in AML. Bradley Stockard, et al. Front Oncol. 2021;11:678008. PMC8222790, F4
Pathway figure: Cellular Metabolomics Profiles Associated With Drug Chemosensitivity in AML
